Caption: Psi, psi-carotene biosynthetic pathway of Streptomyces sp. VITGV38 and functions of the carotenoid biosynthesis genes associate with the compound. Inferred crt biosynthetic pathway leading to the formation of isoneriatene in Streptomyces sp. VITGV38. The enzyme encoded by each of the genes is also specified
Paper: Biosynthetic Pathway of psi, psi-Carotene from Streptomyces sp. VITGV38 (MCC 4869). Veilumuthu Pattapulavar, et al. Front Microbiol. 2025;16(NA). PMC11998277, F9
Pathway figure: Psi, psi-carotene biosynthetic pathway of Streptomyces sp
